adcyap1a (ZFIN:ZDB-GENE-020809-4)
GO-CAM causal activity model. Organism: Danio rerio.

Annotated activities:
- adcyap1a acts causally upstream of or within brain development [PMID 16888233]
- adcyap1a acts causally upstream of or within camera-type eye development [PMID 16888233]